Type: peptide

Targets:
SST5 receptor [Sstr5] (agonist, full agonist; pKi 8.0; rat; PMID 9600011)
SST5 receptor [SSTR5] (agonist, full agonist; pKi 9.6; human; PMID 9600011)

Ligand: BIM 23313